The nitrergic system and its downstream effects in hippocampal neurons following stress exposure
Response of the nitrergic system to activation of the neuroendocrine stress axis. Hsiao-Jou Cortina Chen, et al. Front Neurosci. 2015;9:3. PMC4300918, F1

A schematic representation of the nitrergic system and its downstream effects in hippocampal neurons following stress exposure. In hippocampal neurons, the majority of nitric oxide (NO) production occurs via the conversion of L-arginine to L-citrulline by the neuronal isoform of nitric oxide synthase (nNOS) ①. High concentrations of NO can then covalently bond with protein thiol groups (protein-SH) to form S-nitroso-proteins (protein-SNO) ② or interact with the reduced form of glutathione (GSH) forming S-nitrosoglutathione (GSNO) ③. This can be regenerated back to GSH via an initial conversion to oxidized glutathione (GSSG) by S-nitrosoglutathione reductase (GSNOR), and subsequent reduction of GSSG by glutathione reductase (GSR) ④. Interaction of NO with the superoxide radical (O2−) results in the formation of the neurotoxic radical, peroxynitrite (ONOO−) which irreversibly reacts with protein tyrosine (Tyr) residues to form 3-nitrotyrosine (3-NT) ⑤. Increased NO and ONOO− are capable of causing cellular energy deficiency by inhibition of all components of the electron transport chain (Complex I–IV), including ATP synthase, resulting in decreased ATP production ⑥. Both post-synaptically produced NO, and NO produced by the inducible isoform of nitric oxide synthase (iNOS), can act as a neurotransmitter on pre-synaptic neurons ⑦. This pre-synaptic NO causes glutamate release, which activates post-synaptic NMDA receptors (NMDAR) to increase calcium (Ca2+) concentration and, in the presence of calmodulin, further potentiate nNOS-derived NO ⑧. Stress exposure increases NO by activating inflammatory cytokines to potentiate glial/astrocyte iNOS activity ⑨, and by increasing circulating corticosterone (CORT) which induces nNOS activity via a mineralocorticoid receptor (MR)-mediated pathway ⑩. This increase in NO results in downregulation of hippocampal glucocorticoid receptors (GR) and subsequently increases hypothalamic corticotropin-releasing hormone (CRH) to induce depressive-like behaviors ⑪.
